# GRB2-MED28-NF2 complex

Organism: Homo sapiens
Source: CORUM
Cell line: T-47D cells
Purification: coimmunoprecipitation
Reference: PMID 15467741

Subunits (3):
- MED28 (mediator complex subunit 28): Mediator of RNA polymerase II transcription subunit 28
- GRB2 (growth factor receptor bound protein 2): Growth factor receptor-bound protein 2
- NF2 (NF2, moesin-ezrin-radixin like (MERLIN) tumor suppressor): Merlin

Synonyms: GRB2-Merlin-Magicin complex
Functions: cytoskeleton; cell surface receptor signaling pathway
